Left side:
- (4E,8E)-10-(4-hydroxy-6-methoxy-7-methyl-3-oxo-1,3-dihydro-2-benzofuran-5-yl)-(3R)-hydroxy-4,8-dimethyldeca-4,8-dienoyl-CoA [4-(3R-hydroxyfarnesoyl-CoA)-5-O-methyl-3-hydroxy-6-methyl-phthalide(4−)]: CHEBI:167863; formula C43H58N7O22P3S, charge -4; SMILES COc1c(C)c2c(c(O)c1C/C=C(\C)CC/C=C(\C)[C@H](O)CC(=O)SCCNC(=O)CCNC(=O)[C@H](O)C(C)(C)COP(=O)([O-])OP(=O)([O-])OC[C@H]1O[C@@H](n3cnc4c(N)ncnc43)[C@H](O)[C@@H]1OP(=O)([O-])[O-])C(=O)OC2
Right side:
- (2E,4E,8E)-10-(4-hydroxy-6-methoxy-7-methyl-3-oxo-1,3-dihydro-2-benzofuran-5-yl)-4,8-dimethyldeca-2,4,8-trienoyl-CoA [4-[4,8-dimethyl-(2E,4E,8E)-decatrienoyl-CoA]-5-O-methyl-3-hydroxy-6-methyl-phthalide(4−)]: CHEBI:167862; formula C43H56N7O21P3S, charge -4; SMILES COc1c(C)c2c(c(O)c1C/C=C(\C)CC/C=C(C)/C=C/C(=O)SCCNC(=O)CCNC(=O)[C@H](O)C(C)(C)COP(=O)([O-])OP(=O)([O-])OC[C@H]1O[C@@H](n3cnc4c(N)ncnc43)[C@H](O)[C@@H]1OP(=O)([O-])[O-])C(=O)OC2
- H2O [water]: CHEBI:15377; formula H2O, charge 0; SMILES O
Reaction SMILES (left to right): COC1=C(C/C=C(\C)CC/C=C(\C)[C@H](O)CC(=O)SCCNC(=O)CCNC(=O)[C@H](O)C(C)(C)COP(=O)([O-])OP(=O)([O-])OC[C@H]2O[C@@H](N3C=NC4=C3N=CN=C4N)[C@H](O)[C@@H]2OP(=O)([O-])[O-])C(O)=C2C(=O)OCC2=C1C>>COC1=C(C/C=C(\C)CC/C=C(C)/C=C/C(=O)SCCNC(=O)CCNC(=O)[C@H](O)C(C)(C)COP(=O)([O-])OP(=O)([O-])OC[C@H]2O[C@@H](N3C=NC4=C3N=CN=C4N)[C@H](O)[C@@H]2OP(=O)([O-])[O-])C(O)=C2C(=O)OCC2=C1C.[H]O[H]
Status: approved, chemically balanced.

Literature: PMID:31209052

These participants make up RHEA:67216: (4E,8E)-10-(4-hydroxy-6-methoxy-7-methyl-3-oxo-1,3-dihydro-2-benzofuran-5-yl)-(3R)-hydroxy-4,8-dimethyldeca-4,8-dienoyl-CoA = (2E,4E,8E)-10-(4-hydroxy-6-methoxy-7-methyl-3-oxo-1,3-dihydro-2-benzofuran-5-yl)-4,8-dimethyldeca-2,4,8-trienoyl-CoA + H2O
Gene Ontology function: GO:0080023 (2E)-enoyl-CoA hydratase activity
Specific form of: a (3R)-3-hydroxyacyl-CoA = a (2E)-enoyl-CoA + H2O (RHEA:26526)
